MNXR161102: Phospholipid: diacylglycerol acyltransferase (20:5(5Z,8Z,11Z,14Z,17Z)/20:5(5Z,8Z,11Z,14Z,17Z)/22:6(4Z,7Z,10Z,13Z,16Z,19Z))

Reaction: 1,2-Diacyl-sn-glycerol(20:5(5Z,8Z,11Z,14Z,17Z)/20:5(5Z,8Z,11Z,14Z,17Z)) + Phosphatidylcholine(16:1(9Z)/22:6(4Z,7Z,10Z,13Z,16Z,19Z)) = 1-16:1(9Z)-2-lysophosphatidylcholine + Triacylglycerol (20:5(5Z,8Z,11Z,14Z,17Z)/20:5(5Z,8Z,11Z,14Z,17Z)/22:6(4Z,7Z,10Z,13Z,16Z,19Z))
Not balanced or not checked.
Compounds:
- 1,2-Diacyl-sn-glycerol(20:5(5Z,8Z,11Z,14Z,17Z)/20:5(5Z,8Z,11Z,14Z,17Z)) (MNXM1091561; biggM:12dgr205n3)
- Phosphatidylcholine(16:1(9Z)/22:6(4Z,7Z,10Z,13Z,16Z,19Z)) (MNXM1093746; biggM:pc1619Z226n3)
- 1-16:1(9Z)-2-lysophosphatidylcholine (MNXM1091650; biggM:1agpc161)
- Triacylglycerol (20:5(5Z,8Z,11Z,14Z,17Z)/20:5(5Z,8Z,11Z,14Z,17Z)/22:6(4Z,7Z,10Z,13Z,16Z,19Z)) (MNXM1094233; biggM:tag205n3205n3226n3)

The same reaction in each source database:
- BiGG PLDAGAT_EPA_EPA_DHA_PC_3_c (Phospholipid: diacylglycerol acyltransferase (20:5(5Z,8Z,11Z,14Z,17Z)/20:5(5Z,8Z,11Z,14Z,17Z)/22:6(4Z,7Z,10Z,13Z,16Z,19Z))): 1-16:1(9Z)-2-lysophosphatidylcholine + Triacylglycerol (20:5(5Z,8Z,11Z,14Z,17Z)/20:5(5Z,8Z,11Z,14Z,17Z)/22:6(4Z,7Z,10Z,13Z,16Z,19Z)) = 1,2-Diacyl-sn-glycerol(20:5(5Z,8Z,11Z,14Z,17Z)/20:5(5Z,8Z,11Z,14Z,17Z)) + Phosphatidylcholine(16:1(9Z)/22:6(4Z,7Z,10Z,13Z,16Z,19Z))
